Left side:
- (9Z)-octadecenoyl-CoA [oleoyl-CoA(4−)]: CHEBI:57387; formula C39H64N7O17P3S, charge -4; SMILES CCCCCCCC/C=C\CCCCCCCC(=O)SCCNC(=O)CCNC(=O)[C@H](O)C(C)(C)COP(=O)([O-])OP(=O)([O-])OC[C@H]1O[C@@H](n2cnc3c(N)ncnc32)[C@H](O)[C@@H]1OP(=O)([O-])[O-]
- O2 [dioxygen]: CHEBI:15379; formula O2, charge 0; SMILES O=O
Right side:
- (2E,9Z)-octadecadienoyl-CoA [(2E,9Z)-octadecadienoyl-CoA(4−)]: CHEBI:77553; formula C39H62N7O17P3S, charge -4; SMILES CCCCCCCC/C=C\CCCCC/C=C/C(=O)SCCNC(=O)CCNC(=O)[C@H](O)C(C)(C)COP(=O)([O-])OP(=O)([O-])OC[C@H]1O[C@@H](n2cnc3c(N)ncnc32)[C@H](O)[C@@H]1OP(=O)([O-])[O-]
- H2O2 [hydrogen peroxide]: CHEBI:16240; formula H2O2, charge 0; SMILES OO
Reaction SMILES (left to right): CCCCCCCC/C=C\CCCCCCCC(=O)SCCNC(=O)CCNC(=O)[C@H](O)C(C)(C)COP(=O)([O-])OP(=O)([O-])OC[C@H]1O[C@@H](N2C=NC3=C2N=CN=C3N)[C@H](O)[C@@H]1OP(=O)([O-])[O-].O=O>>CCCCCCCC/C=C\CCCCC/C=C/C(=O)SCCNC(=O)CCNC(=O)[C@H](O)C(C)(C)COP(=O)([O-])OP(=O)([O-])OC[C@H]1O[C@@H](N2C=NC3=C2N=CN=C3N)[C@H](O)[C@@H]1OP(=O)([O-])[O-].[H]OO[H]
Status: preliminary, chemically balanced.

Enzymes curated in Swiss-Prot (7 proteins, 7 organisms):
- Bos taurus (Bovine): ACOX1, Peroxisomal acyl-coenzyme A oxidase 1 (Q3SZP5; physiological direction left-to-right; by similarity)
- Cavia porcellus (Guinea pig): ACOX1, Peroxisomal acyl-coenzyme A oxidase 1 (Q9Z1N0; physiological direction left-to-right; by similarity)
- Homo sapiens (Human): ACOX1, Peroxisomal acyl-coenzyme A oxidase 1 (Q15067; physiological direction left-to-right; curator inference; PMID:17458872)
- Mus musculus (Mouse): Acox1, Peroxisomal acyl-coenzyme A oxidase 1 (Q9R0H0; physiological direction left-to-right; by similarity)
- Phascolarctos cinereus (Koala): ACOX1, Peroxisomal acyl-coenzyme A oxidase 1 (Q8HYL8; physiological direction left-to-right; by similarity)
- Pongo abelii (Sumatran orangutan) (Pongo pygmaeus abelii): ACOX1, Peroxisomal acyl-coenzyme A oxidase 1 (Q5RC19; physiological direction left-to-right; by similarity)
- Rattus norvegicus (Rat): Acox1, Peroxisomal acyl-coenzyme A oxidase 1 (P07872; physiological direction left-to-right; by similarity)

Literature: PMID:35951481

These participants make up RHEA:86167: (9Z)-octadecenoyl-CoA + O2 = (2E,9Z)-octadecadienoyl-CoA + H2O2
Comment: Inferred from experimental evidence in parent RHEA:78851.
Specific form of: a long-chain 2,3-saturated fatty acyl-CoA + O2 = a long-chain (2E)-enoyl-CoA + H2O2 (RHEA:78851)
